TCEB1: innate immunity interactions
Curated in InnateDB. Organism: Homo sapiens.

- Complex of 3 interactors (physical association). x-ray crystallography, PMID 17997974
- Complex of 3 interactors (physical interaction). anti tag coimmunoprecipitation, fibroblast, kidney, PMID 15590694
- Complex of 4 interactors (physical interaction). gst pull down, PMID 17936701
- Complex of 7 interactors (physical association). anti tag coimmunoprecipitation, epithelial cell, embryonic kidney cell line, PMID 22174154
- FEM1B physically interacts with TCEB1 (physical interaction). anti tag coimmunoprecipitation, kidney cell line, PMID 15601820
- LRR1 physically interacts with TCEB1 (physical interaction). anti tag coimmunoprecipitation, kidney cell line, PMID 15601820
- RAB40C physically interacts with TCEB1 (physical interaction). anti tag coimmunoprecipitation, kidney cell line, PMID 15601820
- SPSB2 physically interacts with TCEB1 (physical interaction). anti tag coimmunoprecipitation, kidney cell line, PMID 15601820; two hybrid, PMID 19159283
- TCEB1 interacts with ASB3 (physical association). anti tag coimmunoprecipitation, kidney cell line, PMID 15899873; affinity chromatography technology, PMID 15899873; affinity chromatography technology, PMID 18187417; affinity chromatography technology, PMID 24337577
- TCEB1 interacts with CUL3 (physical association). affinity chromatography technology, PMID 21145461; anti tag coimmunoprecipitation, epithelial cell, embryonic kidney cell line, PMID 21145461
- TCEB1 interacts with CUL5 (physical association). affinity chromatography technology, PMID 21199876; affinity chromatography technology, PMID 15574593; affinity chromatography technology, PMID 21145461; affinity chromatography technology, PMID 17351129; affinity chromatography technology, PMID 14564014; affinity chromatography technology, PMID 16530799; anti tag coimmunoprecipitation, epithelial cell, embryonic kidney cell line, PMID 21145461; affinity chromatography technology, PMID 24076655; pull down, PMID 24402281
- TCEB1 interacts with NEDD8 (physical association). affinity chromatography technology, PMID 21145461; affinity chromatography technology, PMID 16503656; anti tag coimmunoprecipitation, epithelial cell, embryonic kidney cell line, PMID 21145461
- TCEB1 physically interacts with Cish (physical interaction). anti tag coimmunoprecipitation, kidney cell line, PMID 18508766; pull down, PMID 19385048
- TCEB1 physically interacts with LRRC41 (physical interaction). anti tag coimmunoprecipitation, kidney cell line, PMID 15601820
- TCEB1 physically interacts with SOCS3 (physical interaction). anti tag coimmunoprecipitation, kidney cell line, PMID 15601820; pull down, PMID 12783885
- TCEB1 physically interacts with SPSB1 (physical interaction). anti tag coimmunoprecipitation, kidney cell line, PMID 15601820; two hybrid, PMID 19159283
- TCEB1 physically interacts with Socs1 (physical interaction). anti tag coimmunoprecipitation, epithelial cell, liver cancer cell, PMID 9869640; pull down, PMID 19385048
- TCEB1 physically interacts with VHL (physical interaction). anti tag coimmunoprecipitation, kidney cell line, PMID 15601820; x-ray crystallography, PMID 10205047; pull down, PMID 17558023; two hybrid, PMID 8674032; pull down, PMID 11739384; pull down, PMID 10421634; pull down, PMID 10587522; x-ray crystallography, PMID 12004076; two hybrid, PMID 17986458; pull down, PMID 9122164; pull down, PMID 7660130; two hybrid, PMID 10449727; pull down, PMID 17244529
- TCEB1 physically interacts with WSB1 (physical interaction). anti tag coimmunoprecipitation, kidney cell line, PMID 15601820; two hybrid, PMID 19159283